Transcription factor: DLX3 (distal-less homeobox 3)
Organism: Homo sapiens
Source: CollecTRI
Content: signed transcription factor to target gene interactions collected from curated and text-mined resources

Activated targets (3):
- CGA (glycoprotein hormones, alpha polypeptide): TRRUST; PMID 22446105
- KLK4 (kallikrein related peptidase 4): NTNU curated; PMID 22243224
- RUNX2 (RUNX family transcription factor 2): ExTRI, NTNU curated, SIGNOR; PMID 17060321

Targets with no sign in the literature, counted as activated by default (18):
- ACVR1 (activin A receptor type 1): ExTRI; PMID 18948634
- AKT1 (AKT serine/threonine kinase 1): ExTRI; PMID 22885182
- BGLAP (bone gamma-carboxyglutamate protein): ExTRI, NTNU curated; PMID 15456894
- BMP2 (bone morphogenetic protein 2): ExTRI; PMID 11788714, 21503878, 24647893
- BMP4 (bone morphogenetic protein 4): GEREDB; PMID 15581883
- DES (desmin): ExTRI; PMID 17950683
- DLX3 (distal-less homeobox 3): ExTRI; PMID 21520071, 22442153, 23657566, 24647893
- DLX4 (distal-less homeobox 4): GEREDB; PMID 9551183
- DSPP (dentin sialophosphoprotein): ExTRI; PMID 22351765
- ESX1 (ESX homeobox 1): ExTRI, GEREDB; PMID 16687405, 9874789
- HSD3B1 (hydroxy-delta-5-steroid dehydrogenase, 3 beta- and steroid delta-isomerase 1): ExTRI; PMID 15131259
- MAPT (microtubule associated protein tau): GEREDB; PMID 18322277
- MMP9 (matrix metallopeptidase 9): ExTRI; PMID 23657566
- NPPA (natriuretic peptide A): ExTRI; PMID 17060321
- PAX2 (paired box 2): GEREDB; PMID 15459102
- PAX8 (paired box 8): GEREDB; PMID 15459102
- PGF (placental growth factor): ExTRI; PMID 17110422
- SUMO1 (small ubiquitin like modifier 1): ExTRI; PMID 21268066
